EC 2.4.1.375: rhamnogalacturonan I galactosyltransferase

Class: Transferases (EC 2.-.-.-) > Glycosyltransferases (EC 2.4.-.-) > Hexosyltransferases (EC 2.4.1.-)
Reaction catalysed:
- Transfer of a beta-galactosyl residue in a beta-(1->4) linkage from UDP-alpha-D-galactose to rhamnosyl residues within the rhamnogalacturonan I backbone
Comments:
- The enzyme, characterized from the plant Vigna angularis (azuki beans), participates in the biosynthesis of rhamnogalacturonan I, one of the components of pectin in plant cell wall.
- It does not require any metal ions, and prefers substrates with a degree of polymerization larger than 9.
